Organism: Salmonella dublin (strain CT_02021853)

Sub-pathway: L-asparagine from L-aspartate (ammonia route)
Step 1 of 1: Aspartate--ammonia ligase, gene asnA (SeD_A4269), UniProt B5FN47, EC 6.3.1.1
  L-aspartate + NH4(+) + ATP = L-asparagine + AMP + diphosphate + H(+) [RHEA:11372]
  Location: Cytoplasm
  Evidence for the pathway: by sequence model

Pathway: L-asparagine biosynthesis (amino-acid biosynthesis) in Salmonella dublin (strain CT_02021853).
